An insecticide target in mechanoreceptor neurons. PMID:36417522. (D.mel)
Organism: Drosophila melanogaster
Type: Gene Ontology causal activity model

Activities:
1. nicotinamidase activity, enabled by Naam [PMID 36417522]
   nicotinamide => nicotinic acid [PMID 36417522]
   part of: NAD+ biosynthetic process via the salvage pathway (occurs in chordotonal neuron) [PMID 36417522]

Gene products: Naam